Organism: Mycobacterium tuberculosis (strain CDC 1551 / Oshkosh)

Sub-pathway: (R)-pantoate from 3-methyl-2-oxobutanoate
Step 1 of 2: 3-methyl-2-oxobutanoate hydroxymethyltransferase, gene panB (MT2284), UniProt P9WIL6, EC 2.1.2.11
  (6R)-5,10-methylene-5,6,7,8-tetrahydrofolate + 3-methyl-2-oxobutanoate + H2O = 2-dehydropantoate + (6S)-5,6,7,8-tetrahydrofolate [RHEA:11824]
  Cofactors: Mg(2+)
  Location: Cytoplasm
  Function: Catalyzes the reversible reaction in which hydroxymethyl group from 5,10-methylenetetrahydrofolate is transferred onto alpha-ketoisovalerate to form ketopantoate.
Step 2 of 2: 2-dehydropantoate 2-reductase, gene MT2649, UniProt P9WIL0, EC 1.1.1.169
  (R)-pantoate + NADP(+) = 2-dehydropantoate + NADPH + H(+) [RHEA:16233]
  Location: Cytoplasm
  Evidence for the pathway: by similarity

Sub-pathway: beta-alanine from L-aspartate
Step 1 of 1: Aspartate 1-decarboxylase, gene panD (MT3706.1), UniProt P9WIL2, EC 4.1.1.11
  L-aspartate + H(+) = beta-alanine + CO2 [RHEA:19497]
  Cofactors: pyruvate
  Location: Cytoplasm
  Evidence for the pathway: by sequence model

Sub-pathway: (R)-pantothenate from (R)-pantoate and beta-alanine
Step 1 of 1: Pantothenate synthetase, gene panC (MT3707), UniProt P9WIL4, EC 6.3.2.1
  (R)-pantoate + beta-alanine + ATP = (R)-pantothenate + AMP + diphosphate + H(+) [RHEA:10912]
  Location: Cytoplasm

Pathway: (R)-pantothenate biosynthesis (cofactor biosynthesis) in Mycobacterium tuberculosis (strain CDC 1551 / Oshkosh).
